Regulated entity: SPRY2
Type: protein
Organism: Homo sapiens
Identifier: O43597
Protein name: Protein sprouty homolog 2

Curated causal relations that act on it:
SRC (Proto-oncogene tyrosine-protein kinase Src) up-regulates SPRY2 by phosphorylation at Tyr55 (AIRNTNEyTEGPTVV).
  Evidence (PMID 15564375; Homo sapiens): Activation of signalling by fibroblast growth factor receptor leads to phosphorylation of the signalling attenuator human sprouty 2 (hspry2) on residue y55. we show that hspry2 is a direct substrate for src family kinases, including src itself.Phosphorylation of hspry2 is required for hspry2 to inhibit activation of the extracellular signal-regulated kinase pathway.

DYRK1A (Dual specificity tyrosine-phosphorylation-regulated kinase 1A) down-regulates SPRY2 by phosphorylation at Thr75 (KPAPRPStQHKHERL).
  Evidence (PMID 18678649; Homo sapiens): We identify dyrk1a as one of the protein kinases of sprouty2. We show that dyrk1a interacts with and regulates the phosphorylation status of sprouty2. Moreover, we identify thr75 on sprouty2 as a dyrk1a phosphorylation site in vitro and in vivo.

MKNK1 (MAP kinase-interacting serine/threonine-protein kinase 1) down-regulates SPRY2 by phosphorylation at Ser112 (APLSRSIsTVSSGSR), Ser121 (VSSGSRSsTRTSTSS).
  Evidence (PMID 19864419; Homo sapiens): The spry2/nedd4 association involves the ww domains of nedd4 and requires phosphorylation of the mnk2 kinase sites, ser(112) and ser(121), on spry2. mnk2 silencing decreased spry2-nedd4 interactions and also augmented the ability of spry2 to inhibit fibroblast growth factor signaling. endogenous and overexpressed nedd4 polyubiquitinate spry2 via lys(48) on ubiquitin and decrease its stability.

PRKD1 (Serine/threonine-protein kinase D1) destabilizes SPRY2 by phosphorylation at Ser112 (APLSRSIsTVSSGSR).
  Evidence (PMID 37045830; Homo sapiens): PKD negatively affects the stability of Spry2 WT but not of mutant Spry2 S112A. Using in vitro and in vivo assays, we show that protein kinase D (PKD) phosphorylates Spry2 at serine 112 and interacts in vivo with the C-terminal half of this protein.

NEDD4 (E3 ubiquitin-protein ligase NEDD4) destabilizes SPRY2 by polyubiquitination.
  Evidence (PMID 19864419; Homo sapiens): Endogenous and overexpressed Nedd4 polyubiquitinate Spry2 via Lys(48) on ubiquitin and decrease its stability.